MNXR174413: beta-Ala-His dipeptidase

Reaction: a proteinogenic amino acid + L-histidine = Dipeptides-With-Hist-C-Terminal-Position + H2O
Not balanced or not checked.
EC numbers: 3.4.13.20 (beta-Ala-His dipeptidase)

The same reaction in each source database:
- ModelSEED rxn18047 (beta-Ala-His dipeptidase; 3.4.13.20-RXN.c; serum carnosinase): H2O + Dipeptides-With-Hist-C-Terminal-Position = L-Histidine + Amino-Acids-20
